A biochemical reaction

Equation:
ATP + Viomycin <=> ADP + O-Phosphoviomycin

Compounds:
* ATP (C00002, C10H16N5O13P3)
* ADP (C00008, C10H15N5O10P2)
* Viomycin (C01540, C25H43N13O10)
* O-Phosphoviomycin (C02574, C25H44N13O13P)

Substrate-product pairs:
* ATP / ADP (RC00002)
* Viomycin / O-Phosphoviomycin (RC00017)

The reaction described above: ATP:viomycin O-phosphotransferase
KEGG reaction R03607

Enzymes:
* viomycin kinase (EC 2.7.1.103)

Cross-references:
* RHEA: 20512
